DVU0151 regulon
Desulfovibrio vulgaris str. Miyazaki F, RegPrecise 3

Biological process: Metabolite transport
Regulator family: Fis
Regulator locus tag: DvMF_2340
Regulog: DVU0151 - Desulfovibrionales
Regulator type: Transcription factor
Size: 3 genes in 1 operons
Method: comparative genomics reconstruction; positions are relative to the first gene's start codon

Regulated operons:
- DvMF_2341-DvMF_2342-DvMF_2343. Sites: TCTTTCGCAACAAG at -353 (score 4.3); CTTTGCGCGATCGT at -267 (score 4.4). Genes: DvMF_2341: hypothetical membrane protein; DvMF_2342: TSUP family transmembrane protein; DvMF_2343: lipoprotein, putative.
